Curated chemical-gene interactions, Comparative Toxicogenomics Database
Organism: Rattus norvegicus

The compound results in increased expression of mRNA:
- Abcb11, Abcd3, Acaa1a, Acat1, Acot1, Acot2, Acox1, Acta2, Actc1, Actg1, Acvr2b, Agxt, Akap12, Aldoa, Aldoc, Alpl, Aplp2, App, Ar, Arf1, Arpc1b, Asgr1, Atp1a1, Atp4a, Atp5f1d, Atp6v0c, C1qb, Calr, Camk2g, Canx, Cbr1, Ccnd1, Cd14, Cd36, Cd37, Cd74, Cdc37, Ces2, Chrna2, Ckb, Cldn3, Cldn7, Colq, Comt, Coro1b, Cpt2, Crot, Cspg5, Ctrc, Cyp1b1, Cyp27a1, Cyp2b15, Cyp2b2, Cyp2d3, Cyp3a23-3a1, Cyp4a1, Decr2, Dhcr7, Dlat, Eci1, Ednrb, Egf, Ehhadh, Eno1, Erp29, Fasn, Fdft1, Fn1, Foxa1, Galr2, Gas7, Ghrh, Glra3, Glycam1, Gosr1, Gpx4, Grina, Grk2, Homer1, Hpgds, Hsd17b12, Hspa9, Hspb1, Ifngr1, Igf2, Igfbp1, Igfbp2, Insig1, Insrr, Irf1, Jup, Kcnt1, Lgals5, Lre3, Map1b, Map2, Map3k1, Map3k12, Mark1, Me1, Muc1, Napa, Ndufaf3, Nedd4, Neurod2, Oaz1, Or8g20b, P4hb, Pdk2, Pdk4, Pik3cb, Pik3r3, Pola1, Por, Ppp2cb, Ppp2r1a, Prdx6, Prl8a4, Prlhr, Psap, Psmc2, Psmd4, Pspn, Ptms, Ptprc, Qpct, Rab11b, Rab7a, Rabep2, Rasl11a, Rdh16, Renbp, Rest, Rnase1, Rpl18a, Rpl22, Rpl7a, Rps2, Rpsa, RT1-Cl, RT1-Da, Rt1-ec2, S100a9, SAA2, Scd2, Slc2a2, Slc35b1, Slc6a6, Snd1, Spink1 (PMID 16648578)
- Sqstm1, Tacr2, Tecr, Tf, Tg, Tgfb3, Tmed2, Tnfrsf1a, Tns1, Tpm1, Tpm3, Tpm4, Tuba1a, Vegfa, Zp3 (PMID 16648578)
- Acaa1a, Adh4, Dact2, Fads2, Grin2c, Gstm5, Irs3, Lyst, Npy, Nr0b2, Nr1i3, Pf4, Rtn4, Scd, Serpinh1 (PMID 17630414)
- Acaca, Acadm, Acsl1, Acsl5, Cyp2b1, Ech1, Echdc1, Ephx1, Ephx2, Gpd1, Gsta5, Gys2, Srebf1, Zbtb16 (PMID 23292798)
- Slc27a1 (PMID 10777552)

The compound results in decreased expression of mRNA:
- Ache, Adcy6, Adra1b, Ahsg, Aldh1a7, Aldh3a2, Aldob, Ank3, Apoa2, Apob, Apoc1, Apoc3, Aqp7, Arg1, Atp1b1, Bhlhe41, Btg2, C3, C4bpa, Casp6, Ccl11, Cdo1, Ciao1, Col12a1, Comt, Cps1, Csrp2, Cxcl14, Cxcl3, Cyb5a, Cyp1a2, Cyp2a2, Cyp2c12, Cyp2c23, Cyp2c7, Cyp3a18, Cyp3a23-3a1, Cyp4f1, Dab2, Dapk3, Dbp, Ddit3, Dnaja1, Dusp1, Dync1i2, Enpp2, Ces1c, F2, Fabp1, Fga, Fgb, Fgg, Fh, Fmo1, Foxa2, Gas6, Gc, Gcgr, Gys2, H2az1, Hmgb2, Hp, Hsd17b2, Hspa4, Hsph1, Igfbp3, Il18, Il6r, Itga7, Itih3, Klf9, Kng1, Ldhb, Lgals3, Lipa, Lipe, Lman1, Lox, Lrp2, Lum, Lypla1, Maob, Mmp14, Mug1, Orm1, Pde2a, Pex19, Plagl1, Pon1, Ppt1, Prkar2b, Prnp, Rdh7, Rgn, Rida, S100a10, S100b, Scp2, Sdc2, Serpina1, Serpina3n, Serpind1, Sfpq, Slc1a3, Slc27a2, Sncg, Snn, Sord, Spp1, Spp2, Spt1, Srd5a1, Sult1a1, Sult1b1, Sult2a1, Sult2a2, Ttr, Ugt2b, Ugt2b15, Ugt2b37, Ywhah (PMID 16648578)
- Cyp2t1, Eif3c, Fabp2, Fam13a, Hao2, Mfsd2a, Nat8 (PMID 17630414)

The compound results in decreased expression of protein:
- Igf1 (PMID 15591091)

Interactions in context:
- [the compound co-treated with Tamoxifen] results in decreased expression of A1BG mRNA (PMID 17630414)
- [Tamoxifen co-treated with the compound] results in increased expression of ACAA1 mRNA (PMID 17630414)
- [Tamoxifen co-treated with the compound] results in increased expression of ACAT1 mRNA (PMID 17630414)
- [Tamoxifen co-treated with the compound] results in increased expression of ACOT1 mRNA (PMID 17630414)
- [the compound co-treated with Tamoxifen] results in increased expression of ADIG mRNA (PMID 17630414)
- [the compound co-treated with Tamoxifen] results in decreased expression of ANXA3 mRNA (PMID 17630414)
- [the compound co-treated with Tamoxifen] results in increased expression of AQP7 mRNA (PMID 17630414)
- [the compound co-treated with Tamoxifen] results in decreased expression of ASCL1 mRNA (PMID 17630414)
- [the compound co-treated with Tamoxifen] results in increased expression of BBS2 mRNA (PMID 17630414)
- [the compound co-treated with Tamoxifen] results in decreased expression of BMP2 mRNA (PMID 17630414)
- [the compound co-treated with Tamoxifen] results in decreased expression of C1QB mRNA (PMID 17630414)
- [the compound co-treated with Tamoxifen] results in increased expression of CACNA2D3 mRNA (PMID 17630414)
- the compound affects the reaction [Azoxymethane affects the expression of CCND1 mRNA] (PMID 24080207)
- the compound affects the reaction [Azoxymethane affects the expression of CCND1 protein] (PMID 24080207)
- [Raloxifene Hydrochloride co-treated with the compound] affects the reaction [Azoxymethane affects the expression of CCND1 mRNA] (PMID 24080207)
- [Raloxifene Hydrochloride co-treated with the compound] affects the reaction [Azoxymethane affects the expression of CCND1 protein] (PMID 24080207)
- [the compound co-treated with Tamoxifen] results in decreased expression of CD48 mRNA (PMID 17630414)
- [the compound co-treated with Tamoxifen] results in decreased expression of CD5L mRNA (PMID 17630414)
- [the compound co-treated with Tamoxifen] results in decreased expression of CD68 mRNA (PMID 17630414)
- [Raloxifene Hydrochloride co-treated with the compound] affects the reaction [Azoxymethane affects the expression of CDK2 protein] (PMID 24080207)
- the compound affects the reaction [Azoxymethane affects the expression of CDKN1A protein] (PMID 24080207)
- [Raloxifene Hydrochloride co-treated with the compound] affects the reaction [Azoxymethane affects the expression of CDKN1A protein] (PMID 24080207)
- [Tamoxifen co-treated with the compound] results in increased expression of CES2 mRNA (PMID 17630414)
- [the compound co-treated with Tamoxifen] results in decreased expression of CFD mRNA (PMID 17630414)
- [the compound co-treated with Tamoxifen] results in increased expression of CIMAP1B mRNA (PMID 17630414)
- [the compound co-treated with Tamoxifen] results in decreased expression of CPA1 mRNA (PMID 17630414)
- [the compound co-treated with Tamoxifen] results in increased expression of CPT1B mRNA (PMID 17630414)
- [the compound co-treated with Tamoxifen] results in decreased expression of CSF1R mRNA (PMID 17630414)
- the compound affects the reaction [Azoxymethane affects the expression of CTNNB1 mRNA] (PMID 24080207)
- the compound affects the reaction [Azoxymethane affects the expression of CTNNB1 protein] (PMID 24080207)
- [Raloxifene Hydrochloride co-treated with the compound] affects the reaction [Azoxymethane affects the expression of CTNNB1 mRNA] (PMID 24080207)
- [Raloxifene Hydrochloride co-treated with the compound] affects the reaction [Azoxymethane affects the expression of CTNNB1 protein] (PMID 24080207)
- [the compound co-treated with Tamoxifen] results in decreased expression of CXCL1 mRNA (PMID 17630414)
- [the compound co-treated with Tamoxifen] results in increased expression of CYP17A1 mRNA (PMID 17630414)
- [the compound co-treated with Tamoxifen] results in increased expression of CYP26A1 mRNA (PMID 17630414)
- [the compound co-treated with Tamoxifen] results in increased expression of CYP2A1 mRNA (PMID 17630414)
- [Tamoxifen co-treated with the compound] results in decreased expression of CYP2T1 mRNA (PMID 17630414)
- [the compound co-treated with Tamoxifen] results in increased expression of CYP3A11 mRNA (PMID 17630414)
- [the compound co-treated with Tamoxifen] results in decreased expression of CYP8B1 mRNA (PMID 17630414)
- [the compound co-treated with Tamoxifen] results in decreased expression of EGR1 mRNA (PMID 17630414)
- [Tamoxifen co-treated with the compound] results in increased expression of EHHADH mRNA (PMID 17630414)
- [the compound co-treated with Tamoxifen] results in increased expression of ELOVL6 mRNA (PMID 17630414)
- the compound affects the reaction [Azoxymethane affects the expression of ESR2 mRNA] (PMID 24080207)
- the compound affects the reaction [Azoxymethane affects the expression of ESR2 protein] (PMID 24080207)
- [Raloxifene Hydrochloride co-treated with the compound] affects the reaction [Azoxymethane affects the expression of ESR2 mRNA] (PMID 24080207)
- [Raloxifene Hydrochloride co-treated with the compound] affects the reaction [Azoxymethane affects the expression of ESR2 protein] (PMID 24080207)
- [Tamoxifen co-treated with the compound] results in decreased expression of FABP2 mRNA (PMID 17630414)
- [the compound co-treated with Tamoxifen] results in increased expression of FABP3 mRNA (PMID 17630414)
- [Tamoxifen co-treated with the compound] results in increased expression of FADS2 mRNA (PMID 17630414)
- [Tamoxifen co-treated with the compound] results in increased expression of FASN mRNA (PMID 17630414)
- [the compound co-treated with Tamoxifen] results in decreased expression of FCGR2B mRNA (PMID 17630414)
- [the compound co-treated with Tamoxifen] results in decreased expression of FCGR3 mRNA (PMID 17630414)
- [the compound co-treated with Tamoxifen] results in decreased expression of FCNA mRNA (PMID 17630414)
- [the compound co-treated with Tamoxifen] results in decreased expression of GAS6 mRNA (PMID 17630414)
- [the compound co-treated with Tamoxifen] results in increased expression of GPD2 mRNA (PMID 17630414)
- [the compound co-treated with Tamoxifen] results in increased expression of GPM6A mRNA (PMID 17630414)
- [the compound co-treated with Tamoxifen] results in decreased expression of IFITM1 mRNA (PMID 17630414)
- [Tamoxifen co-treated with the compound] results in increased expression of IGFBP2 mRNA (PMID 17630414)
- [the compound co-treated with Tamoxifen] results in decreased expression of IGFBP3 mRNA (PMID 17630414)
- [the compound co-treated with Tamoxifen] results in decreased expression of IGFBP7 mRNA (PMID 17630414)
- the compound affects the reaction [Azoxymethane affects the expression of IL4 mRNA] (PMID 24080207)
- [Raloxifene Hydrochloride co-treated with the compound] affects the reaction [Azoxymethane affects the expression of IL4 mRNA] (PMID 24080207)
- [Tamoxifen co-treated with the compound] results in increased expression of IRS3 mRNA (PMID 17630414)
- [the compound co-treated with Tamoxifen] results in decreased expression of KCNMA1 mRNA (PMID 17630414)
- [the compound co-treated with Tamoxifen] results in decreased expression of LIFR mRNA (PMID 17630414)
- [the compound co-treated with Tamoxifen] results in decreased expression of LRG1 mRNA (PMID 17630414)
- [the compound co-treated with Tamoxifen] results in decreased expression of MGP mRNA (PMID 17630414)
- [the compound co-treated with Tamoxifen] results in decreased expression of MRC1 mRNA (PMID 17630414)
- [the compound co-treated with Tamoxifen] results in increased expression of NIM1K mRNA (PMID 17630414)
- [the compound co-treated with Tamoxifen] results in increased expression of NOL3 mRNA (PMID 17630414)
- [the compound co-treated with Tamoxifen] results in increased expression of PEX11A mRNA (PMID 17630414)
- [the compound co-treated with Tamoxifen] results in increased expression of PKIB mRNA (PMID 17630414)
- [the compound co-treated with Tamoxifen] results in decreased expression of PRLR mRNA (PMID 17630414)
- [the compound co-treated with Tamoxifen] results in decreased expression of PROM1 mRNA (PMID 17630414)
- [the compound co-treated with Tamoxifen] results in increased expression of PRR15 mRNA (PMID 17630414)
- [the compound co-treated with Tamoxifen] results in decreased expression of RT1-BA mRNA (PMID 17630414)
- [the compound co-treated with Tamoxifen] results in decreased expression of RT1-DA mRNA (PMID 17630414)
- [the compound co-treated with Tamoxifen] results in decreased expression of RT1-DB1 mRNA (PMID 17630414)
- [the compound co-treated with Tamoxifen] results in increased expression of SAH mRNA (PMID 17630414)
- [Tamoxifen co-treated with the compound] results in increased expression of SCD1 mRNA (PMID 17630414)
- [the compound co-treated with Tamoxifen] results in increased expression of SORL1 mRNA (PMID 17630414)
- [the compound co-treated with Tamoxifen] results in increased expression of SPINK1 mRNA (PMID 17630414)
- [the compound co-treated with Tamoxifen] results in increased expression of SPMIP11 mRNA (PMID 17630414)
- [the compound co-treated with Tamoxifen] results in decreased expression of XLKD1 mRNA (PMID 17630414)

Effects on cell and tissue processes:
- [Raloxifene Hydrochloride co-treated with the compound] affects apoptotic process, in Colon (PMID 24080207)
- the compound inhibits the reaction [Azoxymethane results in increased cell population proliferation], in Colon (PMID 24080207)
- the compound promotes the reaction [Raloxifene Hydrochloride inhibits the reaction [Azoxymethane results in increased cell population proliferation]], in Colon (PMID 24080207)
- Raloxifene Hydrochloride promotes the reaction [the compound inhibits the reaction [Azoxymethane results in increased cell population proliferation]], in Colon (PMID 24080207)
- the compound results in increased positive regulation of DNA-binding transcription factor activity, in Pituitary Gland, Cell Line, Tumor (PMID 31566444)
- the compound results in increased triglyceride biosynthetic process, in Liver (PMID 23292798)

Compound: Bexarotene (MeSH D000077610)
